Signalling family: Signaling by Beta-nerve growth factor
Organism: Homo sapiens
Source: CellPhoneDB v5

Ligand -> receptor pairs (+ joins subunits):
NGF -> NTRK1 (ligand-receptor)
NGF -> NGFR (ligand-receptor)
NGF -> SORT1 (ligand-receptor)

Ligand-side genes: NGF (Beta-nerve growth factor)
Receptor genes: NGFR (Tumor necrosis factor receptor superfamily member 16); NTRK1 (High affinity nerve growth factor receptor); SORT1 (Sortilin)